Published model iSyn669: genome-scale metabolic model of an organism that the file does not name

The model has 882 reactions, 799 metabolites and 0 genes. Metabolites by compartment: cell 799.
The model file names no subsystems; reactions are grouped by the subsystem or pathway that their identifiers have in BiGG, VMH, KEGG or MetaCyc, so a group may be only a fragment of its pathway.

Subsystems (reactions, genes):
- Reactions with no subsystem: 853, 0
- Exchange and demand reactions: 26, 0
- Photosynthesis: 2, 0
- Biosynthesis of steroids: 1, 0

Biomass reaction Biomass: 0.206837 16C-lipidbm + 0.00351776 18C-lipidbm + 0.0144818 (6Z,9Z,12Z,15Z)18C-lipidbm + 0.0503191 (6Z,9Z,12Z)18C-lipidbm + 0.0179711 (9Z,12Z,15Z)18C-lipidbm + 0.0356837 (9Z,12Z)18C-lipidbm + 0.0157341 (9Z)16C-lipidbm + 0.031886 (9Z)18C-lipidbm + 0.140389 AMPbm + 59.28 ATP + 0.499149 Ala + 0.28742 Arg + 0.234232 Asn + 0.234232 Asp + 0.123746 CMPbm + 0.0272818 Chlabm + 0.088988 Cys + 0.123746 GMPbm + 0.255712 Gln + 0.255712 Glu + 0.595297 Gly + 0.0145062 Glycbm + 0.092056 His + 0.282306 Ile + 0.437778 Leu + 0.00820225 Lycopbm + 0.333448 Lys + 0.149336 Met + 0.180021 Phe + 0.214798 Pro + 0.209684 Ser + 0.246506 Thr + 0.055234 Trp + 0.133993 Tyr + 0.140389 UMPbm + 0.411184 Val + 0.0241506 dATPbm + 0.0217298 dCTPbm + 0.0217298 dGTPbm + 0.0241506 dTTPbm => 59.28 ADP + BM + 59.305 phosphate O4P